# Prrx1 (paired related homeobox 1)

Organism: Mus musculus
Source: TRRUST v2
Content: regulatory links found by sentence-based text mining and checked by hand

Activated targets (1):
- Tgfb3 (transforming growth factor, beta 3): PMID 18296734

Targets reported both ways (1):
- Tnc (tenascin C): PMID 12741393, 11244566

Targets, direction not stated (1):
- Sox9 (SRY (sex determining region Y)-box 9): PMID 23355395
